Co(I) (cpd22527) in ModelSEED biochemistry

formula Co, charge 1, mass 59.0; SMILES [Co+]; InChIKey BFVNPAKTAJENJQ-UHFFFAOYSA-N

Synonyms: Co(+); Co+; Co1+; CoI; Cobalt moncation; cobalt (1+) ion; cobalt(I); cobalt(I) ion

MetaCyc CO+1; ChEBI 85033

Formed in:
- H2O [inside] + ATP [inside] + Co(I) [outside] => ADP [inside] + Phosphate [inside] + H+ [inside] + Co(I) [inside] (rxn58720)